Curated chemical-gene interactions, Comparative Toxicogenomics Database
Organism: organism not stated

The compound results in decreased activity of protein:
- ADA (PMID 17696452)
- PDE2A (PMID 16621444)

Interactions in context:
- the compound inhibits the reaction [PDE2A protein results in increased hydrolysis of Cyclic GMP] (PMID 19684253)

Effects on cell and tissue processes:
- [the compound co-treated with Adenosine] results in decreased DNA methylation (PMID 6792274)

Compound: 9-(2-hydroxy-3-nonyl)adenine (MeSH C010192)
